Organism: Chromobacterium violaceum (strain ATCC 12472 / DSM 30191 / JCM 1249 / CCUG 213 / NBRC 12614 / NCIMB 9131 / NCTC 9757 / MK)

Sub-pathway: precorrin-2 from uroporphyrinogen III
Step 1 of 1: Siroheme synthase, gene cysG (CV_0813), UniProt Q7NZV7, EC 2.1.1.107, 1.3.1.76, 4.99.1.4
  uroporphyrinogen III + 2 S-adenosyl-L-methionine = precorrin-2 + 2 S-adenosyl-L-homocysteine + H(+) [RHEA:32459]
  precorrin-2 + NAD(+) = sirohydrochlorin + NADH + 2 H(+) [RHEA:15613]
  siroheme + 2 H(+) = sirohydrochlorin + Fe(2+) [RHEA:24360]
  Function: Multifunctional enzyme that catalyzes the SAM-dependent methylations of uroporphyrinogen III at position C-2 and C-7 to form precorrin-2 via precorrin-1. Then it catalyzes the NAD-dependent ring dehydrogenation of precorrin-2 to yield sirohydrochlorin. Finally, it catalyzes the ferrochelation of sirohydrochlorin to yield siroheme.
  Evidence for the pathway: by sequence model

Sub-pathway: sirohydrochlorin from precorrin-2
Step 1 of 1: Siroheme synthase, gene cysG (CV_0813), UniProt Q7NZV7, EC 2.1.1.107, 1.3.1.76, 4.99.1.4
  uroporphyrinogen III + 2 S-adenosyl-L-methionine = precorrin-2 + 2 S-adenosyl-L-homocysteine + H(+) [RHEA:32459]
  precorrin-2 + NAD(+) = sirohydrochlorin + NADH + 2 H(+) [RHEA:15613]
  siroheme + 2 H(+) = sirohydrochlorin + Fe(2+) [RHEA:24360]
  Evidence for the pathway: by sequence model

Sub-pathway: siroheme from sirohydrochlorin
Step 1 of 1: Siroheme synthase, gene cysG (CV_0813), UniProt Q7NZV7, EC 2.1.1.107, 1.3.1.76, 4.99.1.4
  uroporphyrinogen III + 2 S-adenosyl-L-methionine = precorrin-2 + 2 S-adenosyl-L-homocysteine + H(+) [RHEA:32459]
  precorrin-2 + NAD(+) = sirohydrochlorin + NADH + 2 H(+) [RHEA:15613]
  siroheme + 2 H(+) = sirohydrochlorin + Fe(2+) [RHEA:24360]
  Function: Multifunctional enzyme that catalyzes the SAM-dependent methylations of uroporphyrinogen III at position C-2 and C-7 to form precorrin-2 via precorrin-1. Then it catalyzes the NAD-dependent ring dehydrogenation of precorrin-2 to yield sirohydrochlorin. Finally, it catalyzes the ferrochelation of sirohydrochlorin to yield siroheme.
  Evidence for the pathway: by sequence model

Pathway: siroheme biosynthesis (porphyrin-containing compound metabolism) in Chromobacterium violaceum (strain ATCC 12472 / DSM 30191 / JCM 1249 / CCUG 213 / NBRC 12614 / NCIMB 9131 / NCTC 9757 / MK).
